# Notch4 (notch 4)

Organism: Mus musculus
Source: TRRUST v2
Content: regulatory links found by sentence-based text mining and checked by hand

Activated targets (2):
- Hes1 (hes family bHLH transcription factor 1): PMID 23237809
- Hey1 (hairy/enhancer-of-split related with YRPW motif 1): PMID 23237809

Repressed targets (1):
- Dlk1 (delta like non-canonical Notch ligand 1): PMID 23237809
